Organism: Homo sapiens

Ligands in cell-cell communication lists:
- WNT1 (Proto-oncogene Wnt-1): listed by CellPhoneDB v5; Signaling by WNT; ligand-receptor; PMID 24532711
- WNT11 (Protein Wnt-11): listed by CellPhoneDB v5; Signaling by WNT; ligand-receptor; PMID 24532711
- WNT16 (Protein Wnt-16): listed by CellPhoneDB v5; Signaling by WNT; ligand-receptor; PMID 24532711
- WNT2 (Protein Wnt-2): listed by CellPhoneDB v5; Signaling by WNT; ligand-receptor; PMID 24532711
- WNT2B (Protein Wnt-2b): listed by CellPhoneDB v5; Signaling by WNT; ligand-receptor; PMID 24532711
- WNT3 (Proto-oncogene Wnt-3): listed by CellPhoneDB v5; Signaling by WNT; ligand-receptor; PMID 24532711
- WNT3A (Protein Wnt-3a): listed by CellPhoneDB v5; Signaling by WNT; ligand-receptor; PMID 24532711
- WNT4 (Protein Wnt-4): listed by CellPhoneDB v5; Signaling by WNT; ligand-receptor; PMID 24532711
- WNT5A (Protein Wnt-5a): listed by CellPhoneDB v5; Signaling by WNT; ligand-receptor; PMID 24532711
- WNT5B (Protein Wnt-5b): listed by CellPhoneDB v5; Signaling by WNT; ligand-receptor; PMID 24532711
- WNT6 (Protein Wnt-6): listed by CellPhoneDB v5; Signaling by WNT; ligand-receptor; PMID 24532711
- WNT7A (Protein Wnt-7a): listed by CellPhoneDB v5; Signaling by WNT; ligand-receptor; PMID 24532711
- WNT7B (Protein Wnt-7b): listed by CellPhoneDB v5; Signaling by WNT; ligand-receptor; PMID 24532711
- WNT8A (Protein Wnt-8a): listed by CellPhoneDB v5; Signaling by WNT; ligand-receptor; PMID 24532711
- WNT8B (Protein Wnt-8b): listed by CellPhoneDB v5; Signaling by WNT; ligand-receptor; PMID 24532711
- WNT9A (Protein Wnt-9a): listed by CellPhoneDB v5; Signaling by WNT; ligand-receptor; PMID 24532711
- WNT9B (Protein Wnt-9b): listed by CellPhoneDB v5; Signaling by WNT; ligand-receptor; PMID 24532711

Receptor: LRP6+FZD6